2-H-4-G-glutamylamino-butanoyl-BtrI (cpd21867) in ModelSEED biochemistry

formula C9H15N2O5RS, charge 0; SMILES *SC(=O)[C@@H](O)CCNC(=O)CC[C@H]([NH3+])C(=O)[O-]

Synonyms: a 4-(gamma-L-glutamylamino)-(S)-2-hydroxy-butanoyl-[BtrI L-glutamyl-carrier protein]; a gamma-L-Glu-AHBA-S-BtrI; a gamma-L-Glu-AHBA-[BtrI acyl-carrier protein]

MetaCyc 2-H-4-G-glutamylamino-butanoyl-BtrI

Formed in:
- O2 + FMNH2 + 4-gamma-glutamylamino-butanoyl-BtrI <=> H2O + FMN + 2-H-4-G-glutamylamino-butanoyl-BtrI (rxn23476, EC 1.14.14.-, 1.14.14.13)
Consumed in:
- Vistamycin + 2-H-4-G-glutamylamino-butanoyl-BtrI <=> H+ + gamma-L-Glutamyl-butirosin B + BtrI-Acyl-Carrier-Proteins (rxn23477, EC 2.3.2.-, 2.3.2.19)